Equation: phenylethanolamine + S-adenosyl-L-methionine = N-methylphenylethanolamine + S-adenosyl-L-homocysteine + H(+)
Left side:
- phenylethanolamine [phenylethanolaminium]: CHEBI:57741; formula C8H12NO, charge 1; SMILES [NH3+]CC(O)c1ccccc1
- S-adenosyl-L-methionine [S-adenosyl-L-methionine zwitterion]: CHEBI:59789; formula C15H23N6O5S, charge 1; SMILES C[S+](CC[C@H]([NH3+])C(=O)[O-])C[C@H]1O[C@@H](n2cnc3c(N)ncnc32)[C@H](O)[C@@H]1O
Right side:
- N-methylphenylethanolamine [N-methylphenylethanolaminium]: CHEBI:57946; formula C9H14NO, charge 1; SMILES C[NH2+]CC(O)c1ccccc1
- S-adenosyl-L-homocysteine [S-adenosyl-L-homocysteine zwitterion]: CHEBI:57856; formula C14H20N6O5S, charge 0; SMILES Nc1ncnc2c1ncn2[C@@H]1O[C@H](CSCC[C@H]([NH3+])C(=O)[O-])[C@@H](O)[C@H]1O
- H(+) [hydron]: CHEBI:15378; formula H, charge 1; SMILES [H+]
Reaction SMILES (left to right): [NH3+]CC(O)C1=CC=CC=C1.C[S+](CC[C@H]([NH3+])C(=O)[O-])C[C@H]1O[C@@H](N2C=NC3=C2N=CN=C3N)[C@H](O)[C@@H]1O>>C[NH2+]CC(O)C1=CC=CC=C1.NC1=NC=NC2=C1N=CN2[C@@H]1O[C@H](CSCC[C@H]([NH3+])C(=O)[O-])[C@@H](O)[C@H]1O.[H+]
Status: approved, chemically balanced.

Enzymes curated in Swiss-Prot (6 proteins, 6 organisms):
- Homo sapiens (Human): PNMT (P11086; physiological direction left-to-right; experimental; PMID:16363801, PMID:8812853)
- Macaca mulatta (Rhesus macaque): PNMT (A0A5F8AH41; physiological direction left-to-right; experimental; PMID:13863458)
- Rattus norvegicus (Rat): Pnmt (P10937; physiological direction left-to-right; experimental; PMID:683413)
- Bos taurus (Bovine): PNMT (P10938; physiological direction left-to-right; by similarity)
- Mus musculus (Mouse): Pnmt (P40935; physiological direction left-to-right; by similarity)
- Sus scrofa (Pig): PNMT (Q06AU9; physiological direction left-to-right; by similarity)

Literature: PMID:22326747, PMID:16363801, PMID:5412063

Enzyme classification: EC 2.1.1.28, phenylethanolamine N-methyltransferase
Gene Ontology function: GO:0004603 phenylethanolamine N-methyltransferase activity
Cross-references: MetaCyc 2.1.1.28-RXN; KEGG R04033
Rhea entry RHEA:12176.
